MNXR170096: 2-lysophosphatidate phosphatase

Reaction: 1-octadecanoyl-sn-glycerol + phosphate = 1-octadecanoyl-sn-glycero-3-phosphate + H2O
Mass and charge balanced.
Compounds:
- 1-octadecanoyl-sn-glycerol (MNXM730610; chebi:75550), C21H42O4, charge 0, SMILES CCCCCCCCCCCCCCCCCC(=O)OC[C@@H](O)CO
- phosphate (MNXM9; chebi:43474), HO4P, charge -2, SMILES [H]OP(=O)([O-])[O-]
- 1-octadecanoyl-sn-glycero-3-phosphate (MNXM734212; chebi:74565), C21H41O7P, charge -2, SMILES CCCCCCCCCCCCCCCCCC(=O)OC[C@@H](O)COP(=O)([O-])[O-]
- H2O (WATER; mnx:WATER), H2O, charge 0, SMILES [H]O[H]
EC numbers: 3.1.3.106 (2-lysophosphatidate phosphatase)

The same reaction in each source database:
- MetaCyc RXN-19711: 1-stearoyl-sn-glycerol 3-phosphate + H2O => 1-stearoyl-sn-glycerol + phosphate
- Rhea 53596: 1-octadecanoyl-sn-glycero-3-phosphate + H2O = 1-octadecanoyl-sn-glycerol + phosphate
- ModelSEED rxn43998: H2O + 1-octadecanoyl-sn-glycerol 3-phosphate = Phosphate + 1-monostearin
